MPLKIP (Homo sapiens): relations recorded in PhosphoSitePlus

MPLKIP has its phosphorylation controlled by CDK1 [PMID 16964243, 17310276, 18669648, 18691976, 20068231, 20097925 and 10 more]; CDKL5 [PMID 21983960, 23186163, 23312004, 23749302, 24275569, 24670416 and 3 more].